Organism: Homo sapiens

Steps in order:

Reaction 1: Tryptophan is hydroxylated
Reaction: O2 + BH4 + L-Trp => 5HTP + 4aOH-BH4
Location: cytosol
Catalyst: TPH:Fe++, tryptophan 5-monooxygenase activity (EC 1.14.16.4)
The first and rate limiting step in serotonin (5-HT) biosynthesis is catalyzed by tryptophan hydroxylase. The enzyme requires iron(II), tetrahydrobiopterin, and dioxygen cofactors for the hydroxylation of L-tryptophan to 5-hydroxytryptophan. Tryptophan hydroxylase belongs to a small family of monooxygenases that utilize tetrahydrobiopterins. Other members are phenylalanine hydroxylase and tyrosine hydroxylase (Fitzpatrick, PF, 1999; Walther et al, 2003).
Where:
  BH4 = sapropterin
  L-Trp = L-tryptophan zwitterion
  5HTP = 5-hydroxy-L-tryptophan zwitterion
  4aOH-BH4 = 4a-hydroxy-L-erythro-5,6,7,8-tetrahydrobiopterin
  TPH:Fe++ = complex of Fe2+, TPH
  TPH = any of TPH1, TPH2
References, PMID: 12379098, 12511643, 10872454
Followed by: step 2

Reaction 2: Decarboxylation of 5-hydroxytryptophan forms serotonin
Reaction: 5HTP => 5HT + CO2
Location: cytosol
Catalyst: DDC dimer, aromatic-L-amino-acid decarboxylase activity (EC 4.1.1.28)
Aromatic L-amino acid decarboxylase (AADC) catalyzes the decarboxylation of both dopa and 5-hydroxytryptophan to dopamine and serotonin, respectively. AADC functions as a homodimer, utilizing pyridoxal phosphate as a cofactor.
Where:
  5HT = serotonin(1+)
  DDC dimer = complex of 2 PXLP-DDC
  PXLP-DDC: with N6-pyridoxal phosphate-L-lysine at 303
References, PMID: 1540578, 2590185
Followed by: step 3
Leads on, in another pathway, to: loading of Serotonin in synaptic vesicles

Reaction 3: N-acetylation of serotonin
Reaction: Ac-CoA + 5HT => Ac5HT + CoA-SH
Location: cytosol
Catalyst: AANAT, aralkylamine N-acetyltransferase activity (EC 2.3.1.87)
Serotonin N-acetyltransferase (AANAT) catalyzes the N-acetylation of serotonin to form N-acetylserotonin. AANAT utilizes acetyl-CoA as the donor of the acetyl group.
Where:
  Ac-CoA = acetyl-CoA(4-)
  Ac5HT = N-acetylserotonin
  CoA-SH = coenzyme A(4-)
References, PMID: 8661026
Followed by: step 4

Reaction 4: Methylation of N-acetyl-5-HT to form melatonin
Reaction: Ac5HT + SAM => MLT + H+ + SAH
Location: cytosol
Catalyst: ASMT, S-methyltransferase activity (EC 2.1.1)
Hydroxyindole-O-methyltransferase (HIOMT) catalyzes the last step in the synthesis of melatonin. Melatonin is synthesized and released by the pineal gland and is thought to control circadian rhythms. HIOMT has 3 isoforms and utilizes S-adenosyl-L-methionine (SAM) as the methyl donor in the conversion of N-acetyl-5HT to melatonin.
Where:
  SAM = S-adenosyl-L-methionine zwitterion
  MLT = melatonin
  SAH = S-adenosyl-L-homocysteine zwitterion
References, PMID: 7989373

Participating genes (5): AANAT, ASMT, DDC, TPH1, TPH2

Pathway: Serotonin and melatonin biosynthesis
Reactome R-HSA-209931; GO: indolalkylamine biosynthetic process (GO:0046219)

Parent pathway: Metabolism of amine-derived hormones

Serotonin (5-HT) is a hormone and neurotransmitter used for regulatory purposes in animal CNS. In the human brain, serotonin is involved in many physiological functions such as sleep, pain, mood and is the precursor to melatonin, a hormone produced in the pineal gland.
References, PMID: 16942634, 18155917